WASL (Wiskott-Aldrich syndrome-like)
Signalling relations curated in SPIKE. Organism: Homo sapiens.

Member of: WAS/F (family)
Upstream: CTTN activates (+) WASL by physical interaction [Kelley 2010, PMID 21079800]
Upstream: CDC42 activates (+) WASL by physical interaction [Carlier 2000, PMID 10781580]
Upstream: GRB2 activates (+) WASL by physical interaction [Carlier 2000, PMID 10781580]
Upstream: ABL1 activates (+) WASL by phosphorylation [Colicelli 2010, PMID 20841568] [ 0, PMID 16199863]
Upstream: ABL2 activates (+) WASL by phosphorylation [ 0, PMID 16199863] [Colicelli 2010, PMID 20841568]
Downstream: WASL activates (+) ARP2/3 by physical interaction, acting on ARPC1B [Carlier 2000, PMID 10781580]
Interacts with: CDC42 (Y2H) [PMID 15834156, 17145710]; GAS7 (IP) [PMID 16713569]; NCK1 [PMID 17474147]; SH3GL3 [PMID 12477732]; LCK (Y2H) [PMID 17145710]; ACTR2 [PMID 15834156]; ITGA2 (IP) [PMID 16582881]; CRK [PMID 15834156]; CIB1 (IP) [PMID 16582881]; WIPF1 (IP) [PMID 16582881]; CTTN [PMID 18344974]; GRB2 (IP) [PMID 16713569]; PRPF40A (IP) [PMID 16713569]; ITSN1 [PMID 11584276]; PTPN2 (Y2H) [PMID 17145710]; ARPC1B [PMID 11943145]; PACSIN1 (IP) [PMID 16713569]